MNXR206184: reaction in the MetaNetX namespace

Reaction: Olsalazine (MNXM1368476) + 2 NADPH (MNXM738702) = 2 5-amino-2-hydroxybenzoate (MNXM19283) + 2 NADP(+) (MNXM5)
Mass and charge balanced.
Compounds:
- Olsalazine (MNXM1368476; keggC:C07323), C14H10N2O6, charge 0, SMILES O=C(O)C1=C(O)C=CC(/N=N/C2=CC(C(=O)O)=C(O)C=C2)=C1
- NADPH (MNXM738702; chebi:57783), C21H26N7O17P3, charge -4, SMILES NC(=O)C1=CN([C@@H]2O[C@H](COP(=O)([O-])OP(=O)([O-])OC[C@H]3O[C@@H](N4C=NC5=C4N=CN=C5N)[C@H](OP(=O)([O-])[O-])[C@@H]3O)[C@@H](O)[C@H]2O)C=CC1
- 5-amino-2-hydroxybenzoate (MNXM19283; chebi:20551), C7H6NO3, charge -1, SMILES NC1=CC=C(O)C(C(=O)[O-])=C1
- NADP(+) (MNXM5; chebi:58349), C21H25N7O17P3, charge -3, SMILES NC(=O)C1=CC=C[N+]([C@@H]2O[C@H](COP(=O)([O-])OP(=O)([O-])OC[C@H]3O[C@@H](N4C=NC5=C4N=CN=C5N)[C@H](OP(=O)([O-])[O-])[C@@H]3O)[C@@H](O)[C@H]2O)=C1

The same reaction in each source database:
- VMH OLSA_AR_NADP: 2 Nicotinamide adenine dinucleotide phosphate - reduced + 2 h + Olsalazine => 2 Nicotinamide adenine dinucleotide phosphate + 2 5-Aminosalicylic Acid (Mesalamine)
